Reaction: obyanamide (MNXM107349) [side 1] + H(+) (MNXM1) [side 1] + ADP (MNXM40333) [side 1] + phosphate (MNXM9) [side 1] = obyanamide (MNXM107349) [side 2] + ATP (MNXM3) [side 1] + H2O (WATER) [side 1]
Mass and charge balanced. Transport between compartments.
Compounds:
- obyanamide (MNXM107349; chebi:66805), C30H41N5O6S, charge 0, SMILES CC[C@H]1CC(=O)O[C@@H](C)C(=O)N(C)[C@@H](C(C)C)C(=O)N(C)[C@@H](CC2=CC=CC=C2)C(=O)N[C@@H](C)C2=NC(=CS2)C(=O)N1
- H(+) (MNXM1; mnx:PROTON), H, charge 1, SMILES [H+]
- ADP (MNXM40333; chebi:456216), C10H12N5O10P2, charge -3, SMILES NC1=NC=NC2=C1N=CN2[C@@H]1O[C@H](COP(=O)([O-])OP(=O)([O-])[O-])[C@@H](O)[C@H]1O
- phosphate (MNXM9; chebi:43474), HO4P, charge -2, SMILES [H]OP(=O)([O-])[O-]
- ATP (MNXM3; chebi:30616), C10H12N5O13P3, charge -4, SMILES NC1=NC=NC2=C1N=CN2[C@@H]1O[C@H](COP(=O)([O-])OP(=O)([O-])OP(=O)([O-])[O-])[C@@H](O)[C@H]1O
- H2O (WATER; mnx:WATER), H2O, charge 0, SMILES [H]O[H]

The same reaction in each source database:
- ModelSEED: H2O [inside] + ATP [inside] + obyanamide [outside] = ADP [inside] + Phosphate [inside] + H+ [inside] + obyanamide [inside]

Names: oligopeptide-transporting ATPase; 3.6.3.23-RXN.ce.metaexp.CPD-10394_CPD-10394; ATP phosphohydrolase (oligopeptide-importing); oligopeptide permease
EC numbers: 3.6.3.23 (Transferred entry: 7.4.2.6)
Source identifiers: ModelSEED rxn18616
MetaNetX MNXR174929
